OptFlux repository model iOD907: Biosynthesis of unsaturated fatty acids
Organism: Kluyveromyces lactis NRRL Y-1140
18 reactions and 7 genes.

- C00004 NADH + C00007 Oxygen + C00080 H+ + C01203_Oleoyl-[acyl-carrier protein]_C18H33OSR <-> 2 C00001 H2O + C00003 NAD+ + C16160_Linoleoyl-[acyl-carrier protein]_C18H31OSR in the mitochondrial. K10255 ACP C4 (Octadecenoyl-[acp]+Oxygen=>(9Z,12Z)-Octadecadienoyl-CoA+H2O), no gene assigned.
- C00007 Oxygen + C00004 NADH + C00510 Oleoyl-CoA + C00080 H+ <-> 2 C00001 H2O + C02050 Linoleoyl-CoA + C00003 NAD+ in the mitochondrial. K10255 CoA C4 ((9Z)-Octadecenoyl-CoA+Oxygen=>(9Z,12Z)-Octadecadienoyl-CoA+H2O), no gene assigned.
- C00001 H2O + C00412 Stearoyl-CoA <-> C00010 CoA + C01530_Octadecanoic acid_C18H36O2 in the mitochondrial. R08174 C4 (Stearoyl-CoA+H2O<=>CoA+Octadecanoicacid) (EC 3.1.2.2), encoded by TES1_KLULA_KLLA0E16523g.
- C00001 H2O + C16165 (5Z,8Z,11Z,14Z,17Z)-Icosapentaenoyl-CoA <-> C00010 CoA + C06428_(5Z,8Z,11Z,14Z,17Z)-Icosapentaenoic acid_C20H30O2 in the mitochondrial. R08179 C4 ((5Z,8Z,11Z,14Z,17Z)-Icosapentaenoyl-CoA+H2O<=>CoA+(5Z,8Z,11Z,14Z,17Z)-Icosapentaenoicacid) (EC 3.1.2.2), encoded by TES1_KLULA_KLLA0E16523g.
- C00001 H2O + C02249 Arachidonyl-CoA <-> C00219 Arachidonate + C00010 CoA in the mitochondrial. R08183 C4 (Arachidonyl-CoA+H2O<=>CoA+Arachidonate) (EC 3.1.2.2), encoded by TES1_KLULA_KLLA0E16523g.
- C00001 H2O + C03595 8,11,14-Eicosatrienoyl-CoA <-> C00010 CoA + C03242_(8Z,11Z,14Z)-Icosatrienoic acid_C20H34O2 in the mitochondrial. R08182 C4 (8,11,14-Eicosatrienoyl-CoA+H2O<=>CoA+(8Z,11Z,14Z)-Icosatrienoicacid) (EC 3.1.2.2), encoded by TES1_KLULA_KLLA0E16523g.
- C00001 H2O + C02041 Eicosanoyl-CoA <-> C00010 CoA + C06425_Icosanoic acid_C20H40O2 in the mitochondrial. R08175 C4 (Eicosanoyl-CoA+H2O<=>CoA+Icosanoicacid) (EC 3.1.2.2), encoded by TES1_KLULA_KLLA0E16523g.
- C00001 H2O + C03035 gamma-Linolenoyl-CoA <-> C00010 CoA + C06426_(6Z,9Z,12Z)-Octadecatrienoic acid_C18H30O2 in the mitochondrial. R08181 C4 (gamma-Linolenoyl-CoA+H2O<=>CoA+(6Z,9Z,12Z)-Octadecatrienoicacid) (EC 3.1.2.2), encoded by TES1_KLULA_KLLA0E16523g.
- C00001 H2O + C00510 Oleoyl-CoA <-> C00010 CoA + C00712_(9Z)-Octadecenoic acid_C18H34O2 in the mitochondrial. R08176 C4 (Oleoyl-CoA+H2O<=>CoA+(9Z)-Octadecenoicacid) (EC 3.1.2.2), encoded by TES1_KLULA_KLLA0E16523g.
- C00001 H2O + C16162 (9Z,12Z,15Z)-Octadecatrienoyl-CoA <-> C00010 CoA + C06427_(9Z,12Z,15Z)-Octadecatrienoic acid_C18H30O2 in the mitochondrial. R08178 C4 ((9Z,12Z,15Z)-Octadecatrienoyl-CoA+H2O<=>CoA+(9Z,12Z,15Z)-Octadecatrienoicacid) (EC 3.1.2.2), encoded by TES1_KLULA_KLLA0E16523g.
- C00001 H2O + C16169 (4Z,7Z,10Z,13Z,16Z,19Z)-Docosahexaenoyl-CoA <-> C06429_(4Z,7Z,10Z,13Z,16Z,19Z)-Docosahexaenoic acid_C22H32O2 + C00010 CoA in the mitochondrial. R08180 C4 ((4Z,7Z,10Z,13Z,16Z,19Z)-Docosahexaenoyl-CoA+H2O<=>CoA+(4Z,7Z,10Z,13Z,16Z,19Z)-Docosahexaenoicacid) (EC 3.1.2.2), encoded by TES1_KLULA_KLLA0E16523g.
- C00001 H2O + C02050 Linoleoyl-CoA -> C00010 CoA + C01595 Linoleate in the mitochondrial. R08177 C4 (Linoleoyl-CoA+H2O=>CoA+Linoleate) (EC 3.1.2.2), encoded by TES1_KLULA_KLLA0E16523g.
- C00412 Stearoyl-CoA + C00007 Oxygen + 2 C00080 H+ + 2 C00999_Ferrocytochrome b5 -> 2 C00001 H2O + 2 C00996_Ferricytochrome b5 + C00510 Oleoyl-CoA in the mitochondrial. R02222 C4 (Stearoyl-CoA+2Ferrocytochromeb5+Oxygen+2H+=>Oleoyl-CoA+2Ferricytochromeb5+2H2O) (EC 1.14.19.1), encoded by OLE1A_KLULA_KLLA0C05566g or OLE1B_KLULA_KLLA0C10692g.
- C00154 Palmitoyl-CoA + C00083 Malonyl-CoA -> C16216 3-Oxostearoyl-CoA + C00011 CO2 + C00010 CoA in the mitochondrial. R07758 C4 (Malonyl-CoA+Palmitoyl-CoA=>3-Oxostearoyl-CoA+CoA+CO2) (EC 1.1.1.330, 2.3.1.199), encoded by IFA38_KLLA0B09812g or SUR4_KLLA0B07777g.
- C00005 NADPH + C16216 3-Oxostearoyl-CoA + C00080 H+ -> C00006 NADP+ + C16217 3-Hydroxyoctadecanoyl-CoA in the mitochondrial. R07759 C4 (3-Oxostearoyl-CoA+NADPH+H+=>3-Hydroxyoctadecanoyl-CoA+NADP+) (EC 1.1.1.330), encoded by IFA38_KLLA0B09812g.
- C16217 3-Hydroxyoctadecanoyl-CoA -> C00001 H2O + C16218 (2E)-Octadecenoyl-CoA in the mitochondrial. R07760 C4 (3-Hydroxyoctadecanoyl-CoA=>(2E)-Octadecenoyl-CoA+H2O) (EC 4.2.1.134), encoded by PHS1_KLULA_KLLA0F14146g.
- C16172 (6Z,9Z,12Z,15Z,18Z)-Tetracosapentaenoyl-CoA + C00016 FAD <-> C01352 FADH2 + C16387 (2E,6Z,9Z,12Z,15Z,18Z)-Tetracosahexa-2,6,9,12,15,18-enoyl-CoA in the mitochondrial. R07950 C4 ((6Z,9Z,12Z,15Z,18Z)-Tetracosapentaenoyl-CoA+FAD<=>(2E,6Z,9Z,12Z,15Z,18Z)-Tetracosahexa-2,6,9,12,15,18-enoyl-CoA+FADH2) (EC 1.3.3.6), encoded by POX1_KLLA0F09933g.
- C00016 FAD + C16168 (6Z,9Z,12Z,15Z,18Z,21Z)-Tetracosahexaenoyl-CoA <-> C16374 (2E,6Z,9Z,12Z,15Z,18Z,21Z)-Tetracosahepta-2,6,9,12,15,18,21-enoyl-CoA + C01352 FADH2 in the mitochondrial. R07934 C4 ((6Z,9Z,12Z,15Z,18Z,21Z)-Tetracosahexaenoyl-CoA+FAD<=>(2E,6Z,9Z,12Z,15Z,18Z,21Z)-Tetracosahepta-2,6,9,12,15,18,21-enoyl-CoA+FADH2) (EC 1.3.3.6), encoded by POX1_KLLA0F09933g.